UMP biosynthesis via salvage pathway in Blochmanniella pennsylvanica (strain BPEN)

Class: Pyrimidine metabolism

Sub-pathway: UMP from uracil
Step 1 of 1: Uracil phosphoribosyltransferase, gene upp (BPEN_538), UniProt Q492F3, EC 2.4.2.9
  UMP + diphosphate = 5-phospho-alpha-D-ribose 1-diphosphate + uracil [RHEA:13017]
  Cofactors: Mg(2+)
  Regulation: Allosterically activated by GTP.
  Function: Catalyzes the conversion of uracil and 5-phospho-alpha-D-ribose 1-diphosphate (PRPP) to UMP and diphosphate.
  Evidence for the pathway: by sequence model
